NUAK1: pathway-derived functional interactions
Reactome functional interaction network. Organism: Homo sapiens.

- NUAK1 is functionally linked, without direction, to [same complex, shared input] STK11, TP53.